Organism: Staphylococcus epidermidis (strain ATCC 35984 / DSM 28319 / BCRC 17069 / CCUG 31568 / BM 3577 / RP62A)

Sub-pathway: D-tagatose 6-phosphate from D-galactose 6-phosphate
Step 1 of 1: Galactose-6-phosphate isomerase subunit LacA, gene lacA (SERP1795), UniProt Q5HM35, EC 5.3.1.26
  aldehydo-D-galactose 6-phosphate = keto-D-tagatose 6-phosphate [RHEA:13033]
  Evidence for the pathway: by sequence model
Step 1 of 1: Galactose-6-phosphate isomerase subunit LacB, gene lacB (SERP1794), UniProt Q5HM36, EC 5.3.1.26
  aldehydo-D-galactose 6-phosphate = keto-D-tagatose 6-phosphate [RHEA:13033]
  Evidence for the pathway: by sequence model

Pathway: D-galactose 6-phosphate degradation (carbohydrate metabolism) in Staphylococcus epidermidis (strain ATCC 35984 / DSM 28319 / BCRC 17069 / CCUG 31568 / BM 3577 / RP62A).
